SERTAD1: innate immunity interactions
Curated in InnateDB. Organism: Homo sapiens.

RHOB interacts with SERTAD1 (physical association). two hybrid, PMID 19637314
SERTAD1 interacts with SETD7 (physical association). coimmunoprecipitation, epithelial cell, embryonic kidney cell line, PMID 21988832; affinity chromatography technology, PMID 21988832